Peptidoglycan
Bathymodiolus azoricus, Comparative Toxicogenomics Database, MeSH D010457

Peptidoglycan results in increased phosphorylation of protein:
- MAPK1, MAPK3 (PMID 19041413)
